Pathway: L-histidine degradation into L-glutamate
Organism: Mesorhizobium japonicum (strain LMG 29417 / CECT 9101 / MAFF 303099) (Mesorhizobium loti (strain MAFF 303099))

Class: Amino-acid degradation

Sub-pathway: N-formimidoyl-L-glutamate from L-histidine
Step 1 of 3: Histidine ammonia-lyase, gene hutH (mlr8321), UniProt Q983I0, EC 4.3.1.3
  L-histidine = trans-urocanate + NH4(+) [RHEA:21232]
  Location: Cytoplasm
  Evidence for the pathway: by sequence model
Step 2 of 3: Urocanate hydratase, gene hutU (mlr8323), UniProt Q983H8, EC 4.2.1.49
  4-imidazolone-5-propanoate = trans-urocanate + H2O [RHEA:13101]
  Cofactors: NAD(+)
  Location: Cytoplasm
  Function: Catalyzes the conversion of urocanate to 4-imidazolone-5-propionate.
  Evidence for the pathway: by sequence model
Step 3 of 3: Imidazolonepropionase, gene hutI (mlr8319), UniProt Q983I1, EC 3.5.2.7
  4-imidazolone-5-propanoate + H2O = N-formimidoyl-L-glutamate [RHEA:23660]
  Cofactors: Zn(2+), Fe(3+)
  Location: Cytoplasm
  Evidence for the pathway: by sequence model
